PRKX (protein kinase cAMP-dependent X-linked catalytic subunit)
Homo sapiens, iPTMnet

Substrates (phosphorylation sites) (3):
- PKD1 (polycystin 1, transient receptor potential channel interacting): S4166 (neXtProt); S4166 (SIGNOR); S4166 (UniProt); PMID 17980165
- PRKX (protein kinase cAMP-dependent X-linked catalytic subunit): S45 (neXtProt); PMID 10026146, 16491121
- SMAD6 (SMAD family member 6): S435 (neXtProt); S435 (UniProt); PMID 16491121
